Curated chemical-gene interactions, Comparative Toxicogenomics Database
Organism: Homo sapiens

The compound affects the localization of protein:
- TARDBP (PMID 30371865)

Interactions in context:
- [Air Pollutants, Occupational results in increased abundance of the compound] which results in increased expression of MIR196B mRNA (PMID 27506416)
- [[Industrial Waste results in increased abundance of Trace Elements] which results in increased abundance of the compound] which affects the expression of SOD1 mRNA (PMID 34083740)

Effects on cell and tissue processes:
- [stannous chloride results in increased abundance of the compound] inhibits the reaction [Aldosterone results in decreased cellular metabolic process], in Liver, Cell Line, Tumor (PMID 29957541)
- the compound results in decreased creatine kinase activity, in Spermatozoa (PMID 21725498)
- [[Industrial Waste results in increased abundance of Trace Elements] which results in increased abundance of the compound] which results in decreased platelet formation, in Blood Platelets (PMID 34083740)

Compound: Tin (MeSH D014001)
